Reaction: Palmitoyl-CoA + L-Carnitine <-> Coenzyme A + L-Palmitoylcarnitine (SABIO-RK) (part 2 of 2)

Rattus norvegicus: carnitine O-palmitoyltransferase (EC 2.3.1.21), Cpt1a (P32198). Source: Identification of conserved amino acid residues in rat liver carnitine palmitoyltransferase I critical for malonyl-CoA inhibition. Mutation of methionine 593 abolishes malonyl-CoA inhibition (PMID 12499375).
  L-Carnitine + Palmitoyl-CoA => L-Palmitoylcarnitine + Coenzyme A; tissue liver; recombinant; pH 7.2, 30 °C; Km(L-Carnitine) 0.000127 ± 4.5e-06 M, Vmax 1.1e-07 ± 1.333e-08 mol s^-1 g^-1, concentration(Palmitoyl-CoA) 0.000135 M, concentration(L-Carnitine) 0 to 0.0006 M, Vmax/Km(L-Carnitine) 0.0008333 l g^-1 s^-1
  Palmitoyl-CoA + L-Carnitine => Coenzyme A + L-Palmitoylcarnitine; tissue liver; recombinant; pH 7.2, 30 °C; Km(Palmitoyl-CoA) 4.9e-06 ± 3e-07 M, concentration(L-Carnitine) 0.0004 M, concentration(Palmitoyl-CoA) 0 to 0.0001 M, Vmax/Km(Palmitoyl-CoA) 0.02133 l g^-1 s^-1, Vmax 1.05e-07 ± 6.667e-09 mol s^-1 g^-1
  L-Carnitine + Palmitoyl-CoA => Coenzyme A + L-Palmitoylcarnitine; tissue liver; Km(L-Carnitine) 8.82e-05 ± 2.4e-06 M, concentration(Palmitoyl-CoA) 0.000135 M, concentration(L-Carnitine) 0 to 0.0006 M, Vmax/Km(L-Carnitine) 0.0025 l g^-1 s^-1, Vmax 2.133e-07 ± 1.667e-09 mol s^-1 g^-1
  L-Carnitine + Palmitoyl-CoA => L-Palmitoylcarnitine + Coenzyme A; tissue liver; concentration(Palmitoyl-CoA) 0 to 0.0001 M, Vmax 1.133e-07 ± 1.667e-09 mol s^-1 g^-1, concentration(L-Carnitine) 0.0004 M, Vmax/Km(Palmitoyl-CoA) 0.06633 l g^-1 s^-1, Km(Palmitoyl-CoA) 1.7e-06 ± 5e-07 M
  Palmitoyl-CoA + L-Carnitine => L-Palmitoylcarnitine + Coenzyme A; tissue liver; Vmax/Km(L-Carnitine) 0.004667 l g^-1 s^-1, concentration(Palmitoyl-CoA) 0.000135 M, Vmax 3.233e-07 ± 2.333e-08 mol s^-1 g^-1, concentration(L-Carnitine) 0 to 0.0006 M, Km(L-Carnitine) 6.95e-05 ± 8.2e-06 M
  L-Carnitine + Palmitoyl-CoA => Coenzyme A + L-Palmitoylcarnitine; tissue liver; Km(Palmitoyl-CoA) 4.1e-06 ± 4e-07 M, Vmax/Km(Palmitoyl-CoA) 0.07717 l g^-1 s^-1, Vmax 3.15e-07 ± 6e-08 mol s^-1 g^-1, concentration(L-Carnitine) 0.0004 M, concentration(Palmitoyl-CoA) 0 to 0.0001 M
  L-Carnitine + Palmitoyl-CoA => Coenzyme A + L-Palmitoylcarnitine; tissue liver; concentration(Palmitoyl-CoA) 0.000135 M, Vmax/Km(L-Carnitine) 0.0035 l g^-1 s^-1, Km(L-Carnitine) 0.000327 ± 4.1e-05 M, concentration(L-Carnitine) 0 to 0.0006 M, Vmax 1.163e-06 ± 1.55e-07 mol s^-1 g^-1
  Palmitoyl-CoA + L-Carnitine => L-Palmitoylcarnitine + Coenzyme A; tissue liver; concentration(L-Carnitine) 0.0004 M, concentration(Palmitoyl-CoA) 0 to 0.0001 M, Vmax 8.4e-07 ± 2.833e-07 mol s^-1 g^-1, Km(Palmitoyl-CoA) 1.51e-05 ± 4e-06 M, Vmax/Km(Palmitoyl-CoA) 0.05567 l g^-1 s^-1
  L-Carnitine + Palmitoyl-CoA => L-Palmitoylcarnitine + Coenzyme A; tissue liver; Vmax 3.95e-07 ± 8.333e-08 mol s^-1 g^-1, concentration(Palmitoyl-CoA) 0.000135 M, concentration(L-Carnitine) 0 to 0.0006 M, Km(L-Carnitine) 5.16e-05 ± 4e-06 M, Vmax/Km(L-Carnitine) 0.007667 l g^-1 s^-1
  L-Carnitine + Palmitoyl-CoA => L-Palmitoylcarnitine + Coenzyme A; tissue liver; Vmax/Km(Palmitoyl-CoA) 0.04633 l g^-1 s^-1, concentration(Palmitoyl-CoA) 0 to 0.0001 M, Km(Palmitoyl-CoA) 2.43e-05 ± 2e-06 M, concentration(L-Carnitine) 0.0004 M, Vmax 1.125e-06 ± 1.5e-07 mol s^-1 g^-1
  Palmitoyl-CoA + L-Carnitine => L-Palmitoylcarnitine + Coenzyme A; tissue liver; concentration(Palmitoyl-CoA) 0.000135 M, concentration(L-Carnitine) 0 to 0.0006 M, Km(L-Carnitine) 0.000124 ± 8e-07 M, Vmax 2.217e-06 ± 3e-07 mol s^-1 g^-1, Vmax/Km(L-Carnitine) 0.01783 l g^-1 s^-1
  Palmitoyl-CoA + L-Carnitine => Coenzyme A + L-Palmitoylcarnitine; tissue liver; concentration(L-Carnitine) 0.0004 M, Km(Palmitoyl-CoA) 7.4e-06 ± 1.2e-06 M, Vmax 3.483e-07 ± 2.667e-08 mol s^-1 g^-1, Vmax/Km(Palmitoyl-CoA) 0.04733 l g^-1 s^-1, concentration(Palmitoyl-CoA) 0 to 0.0001 M
  Palmitoyl-CoA + L-Carnitine => Coenzyme A + L-Palmitoylcarnitine; tissue liver; Vmax 5.417e-07 ± 7.667e-08 mol s^-1 g^-1, concentration(Palmitoyl-CoA) 0.000135 M, concentration(L-Carnitine) 0 to 0.0006 M, Km(L-Carnitine) 5.63e-05 ± 2.1e-06 M, Vmax/Km(L-Carnitine) 0.009667 l g^-1 s^-1
  L-Carnitine + Palmitoyl-CoA => Coenzyme A + L-Palmitoylcarnitine; tissue liver; Vmax 5.05e-07 ± 7.833e-08 mol s^-1 g^-1, Km(Palmitoyl-CoA) 6.1e-06 ± 2e-07 M, Vmax/Km(Palmitoyl-CoA) 0.08017 l g^-1 s^-1, concentration(L-Carnitine) 0.0004 M, concentration(Palmitoyl-CoA) 0 to 0.0001 M
  Palmitoyl-CoA + L-Carnitine => Coenzyme A + L-Palmitoylcarnitine; tissue liver; Km(L-Carnitine) 0.00015 ± 3.4e-06 M, Vmax/Km(L-Carnitine) 0.0035 l g^-1 s^-1, concentration(L-Carnitine) 0 to 0.0006 M, Vmax 5.217e-07 ± 4.333e-08 mol s^-1 g^-1, concentration(Palmitoyl-CoA) 0.000135 M
  Palmitoyl-CoA + L-Carnitine => L-Palmitoylcarnitine + Coenzyme A; tissue liver; Vmax/Km(Palmitoyl-CoA) 0.07283 l g^-1 s^-1, concentration(L-Carnitine) 0.0004 M, concentration(Palmitoyl-CoA) 0 to 0.0001 M, Km(Palmitoyl-CoA) 6.3e-06 ± 5e-07 M, Vmax 4.583e-07 ± 3e-08 mol s^-1 g^-1
  Palmitoyl-CoA + L-Carnitine => L-Palmitoylcarnitine + Coenzyme A; tissue liver; concentration(Palmitoyl-CoA) 0.000135 M, Km(L-Carnitine) 9.57e-05 ± 2.8e-06 M, Vmax/Km(L-Carnitine) 0.002333 l g^-1 s^-1, Vmax 2.183e-07 ± 7.833e-08 mol s^-1 g^-1, concentration(L-Carnitine) 0 to 0.0006 M
  Palmitoyl-CoA + L-Carnitine => L-Palmitoylcarnitine + Coenzyme A; tissue liver; Vmax/Km(Palmitoyl-CoA) 0.04733 l g^-1 s^-1, concentration(L-Carnitine) 0.0004 M, concentration(Palmitoyl-CoA) 0 to 0.0001 M, Km(Palmitoyl-CoA) 4.6e-06 ± 1.5e-06 M, Vmax 2.167e-07 ± 1.05e-07 mol s^-1 g^-1
  L-Carnitine + Palmitoyl-CoA => Coenzyme A + L-Palmitoylcarnitine; tissue liver; inhibited by Malonyl-CoA; IC50(Malonyl-CoA) 1.23e-05 M, concentration(Palmitoyl-CoA) 5e-05 M, concentration(L-Carnitine) 0.0004 M, concentration(Malonyl-CoA) 0 to 0.0001 M, specific enz. activity 2.95e-07 ± 1.5e-08 mol s^-1 g^-1
  L-Carnitine + Palmitoyl-CoA => L-Palmitoylcarnitine + Coenzyme A; tissue liver; inhibited by Malonyl-CoA; IC50(Malonyl-CoA) 1.5e-05 M, specific enz. activity 2.4e-07 ± 3.5e-08 mol s^-1 g^-1, concentration(Palmitoyl-CoA) 5e-05 M, concentration(L-Carnitine) 0.0004 M, concentration(Malonyl-CoA) 0 to 0.0001 M
  Palmitoyl-CoA + L-Carnitine => Coenzyme A + L-Palmitoylcarnitine; tissue liver; inhibited by Malonyl-CoA; concentration(L-Carnitine) 0.0004 M, specific enz. activity 3.35e-07 ± 5.167e-08 mol s^-1 g^-1, concentration(Palmitoyl-CoA) 5e-05 M, IC50(Malonyl-CoA) 8.7e-06 M, concentration(Malonyl-CoA) 0 to 0.0001 M
  Palmitoyl-CoA + L-Carnitine => Coenzyme A + L-Palmitoylcarnitine; tissue liver; inhibited by Malonyl-CoA; IC50(Malonyl-CoA) 3.95e-05 M, specific enz. activity 2.783e-07 ± 1.167e-08 mol s^-1 g^-1, concentration(Malonyl-CoA) 0 to 0.0001 M, concentration(Palmitoyl-CoA) 5e-05 M, concentration(L-Carnitine) 0.0004 M
  L-Carnitine + Palmitoyl-CoA => L-Palmitoylcarnitine + Coenzyme A; tissue liver; inhibited by Malonyl-CoA; IC50(Malonyl-CoA) 2.75e-05 M, concentration(Malonyl-CoA) 0 to 0.0001 M, concentration(Palmitoyl-CoA) 5e-05 M, specific enz. activity 2.883e-07 ± 2.833e-08 mol s^-1 g^-1, concentration(L-Carnitine) 0.0004 M
  Palmitoyl-CoA + L-Carnitine => L-Palmitoylcarnitine + Coenzyme A; tissue liver; inhibited by Malonyl-CoA; IC50(Malonyl-CoA) 0.000319 M, specific enz. activity 2.833e-07 ± 1.333e-08 mol s^-1 g^-1, concentration(Palmitoyl-CoA) 5e-05 M, concentration(L-Carnitine) 0.0004 M, concentration(Malonyl-CoA) 0 to 0.0001 M
  Palmitoyl-CoA + L-Carnitine => Coenzyme A + L-Palmitoylcarnitine; tissue liver; inhibited by Malonyl-CoA; concentration(Malonyl-CoA) 0 to 0.0001 M, concentration(Palmitoyl-CoA) 5e-05 M, IC50(Malonyl-CoA) 0.000155 M, specific enz. activity 2.867e-07 ± 1.5e-08 mol s^-1 g^-1, concentration(L-Carnitine) 0.0004 M
  Palmitoyl-CoA + L-Carnitine => Coenzyme A + L-Palmitoylcarnitine; tissue liver; inhibited by Malonyl-CoA; concentration(Malonyl-CoA) 0 to 0.0001 M, IC50(Malonyl-CoA) 0.00022 M, concentration(Palmitoyl-CoA) 5e-05 M, specific enz. activity 2.35e-07 ± 3e-08 mol s^-1 g^-1, concentration(L-Carnitine) 0.0004 M
  Palmitoyl-CoA + L-Carnitine => Coenzyme A + L-Palmitoylcarnitine; tissue liver; inhibited by Malonyl-CoA; concentration(L-Carnitine) 0.0004 M, specific enz. activity 2.267e-07 ± 2.667e-08 mol s^-1 g^-1, concentration(Palmitoyl-CoA) 5e-05 M, IC50(Malonyl-CoA) 0.000258 M, concentration(Malonyl-CoA) 0 to 0.0001 M
Rattus norvegicus: carnitine O-palmitoyltransferase (EC 2.3.1.21), Cpt1a (P32198). Source: Identification by mutagenesis of conserved arginine and glutamate residues in the C-terminal domain of rat liver carnitine palmitoyltransferase I that are important for catalytic activity and malonyl-CoA sensitivity (PMID 12540837).
  L-Carnitine + Palmitoyl-CoA => L-Palmitoylcarnitine + Coenzyme A; tissue liver; inhibited by Malonyl-CoA; concentration(L-Carnitine) 0.0002 M, concentration(Palmitoyl-CoA) 0.000111 M, specific enz. activity 1.45e-07 ± 8.167e-09 mol s^-1 g^-1, concentration(Enzyme) 0.3 mg/ml, IC50(Malonyl-CoA) 2e-06 M
  Palmitoyl-CoA + L-Carnitine => L-Palmitoylcarnitine + Coenzyme A; tissue liver; inhibited by Malonyl-CoA; IC50(Malonyl-CoA) 3e-05 M, concentration(Palmitoyl-CoA) 0.000111 M, specific enz. activity 9.833e-08 ± 8.5e-09 mol s^-1 g^-1, concentration(L-Carnitine) 0.0002 M, concentration(Enzyme) 0.3 mg/ml
  Palmitoyl-CoA + L-Carnitine => Coenzyme A + L-Palmitoylcarnitine; tissue liver; inhibited by Malonyl-CoA; concentration(Palmitoyl-CoA) 0.000111 M, IC50(Malonyl-CoA) 2.75e-05 M, specific enz. activity 1.167e-08 ± 3.333e-09 mol s^-1 g^-1, concentration(Enzyme) 0.3 mg/ml, concentration(L-Carnitine) 0.0002 M
  Palmitoyl-CoA + L-Carnitine => L-Palmitoylcarnitine + Coenzyme A; tissue liver; inhibited by Malonyl-CoA; concentration(L-Carnitine) 0.0002 M, concentration(Palmitoyl-CoA) 0.000111 M, concentration(Enzyme) 0.3 mg/ml, specific enz. activity 3.333e-09 ± 2.167e-09 mol s^-1 g^-1, IC50(Malonyl-CoA) 8.4e-05 M
  L-Carnitine + Palmitoyl-CoA => Coenzyme A + L-Palmitoylcarnitine; tissue liver; inhibited by Malonyl-CoA; concentration(L-Carnitine) 0.0002 M, concentration(Enzyme) 0.3 mg/ml, specific enz. activity 1.5e-08 ± 3.167e-09 mol s^-1 g^-1, IC50(Malonyl-CoA) 8.2e-05 M, concentration(Palmitoyl-CoA) 0.000111 M
  L-Carnitine + Palmitoyl-CoA => Coenzyme A + L-Palmitoylcarnitine; tissue liver; rate law Michaelis-Menten; recombinant; pH 7, 30 °C; concentration(L-Carnitine) 1.1e-05 to 0.000472 M, concentration(unknown compound) 0.3 mg/ml, Km(L-Carnitine) 4.6e-05 M, Vmax 3.183e-07 mol s^-1 g^-1, concentration(Palmitoyl-CoA) 0.000111 M
  L-Carnitine + Palmitoyl-CoA => Coenzyme A + L-Palmitoylcarnitine; tissue liver; cofactor Bovine serum albumin; rate law Michaelis-Menten; recombinant; pH 7, 30 °C; concentration(L-Carnitine) 0.0002 M, concentration(Bovine serum albumin) 5e-07 to 3.7e-05 M, concentration(unknown compound) 0.3 mg/ml, Km(Palmitoyl-CoA) 9.75e-05 M, concentration(Palmitoyl-CoA) 2.8e-06 to 0.000225 M, Vmax 1.037e-06 mol s^-1 g^-1
  L-Carnitine + Palmitoyl-CoA => L-Palmitoylcarnitine + Coenzyme A; tissue liver; concentration(Palmitoyl-CoA) 0.000111 M, Km(L-Carnitine) 3.88e-05 M, Vmax 2e-08 mol s^-1 g^-1, concentration(Enzyme) 0.3 mg/ml, concentration(L-Carnitine) 1.1e-05 to 0.000472 M
  L-Carnitine + Palmitoyl-CoA => L-Palmitoylcarnitine + Coenzyme A; tissue liver; cofactor Bovine serum albumin; concentration(Palmitoyl-CoA) 2.8e-06 to 0.000225 M, concentration(Enzyme) 0.3 mg/ml, concentration(BSA) 5e-07 to 3.7e-05 M, Vmax 6.167e-08 mol s^-1 g^-1, Km(Palmitoyl-CoA) 1.4e-05 M, concentration(L-Carnitine) 0.0002 M
  L-Carnitine + Palmitoyl-CoA => L-Palmitoylcarnitine + Coenzyme A; tissue liver; concentration(Palmitoyl-CoA) 0.000111 M, Km(L-Carnitine) 7.3e-05 M, concentration(L-Carnitine) 1.1e-05 to 0.000472 M, concentration(Enzyme) 0.3 mg/ml, Vmax 2.2e-07 mol s^-1 g^-1
  L-Carnitine + Palmitoyl-CoA => Coenzyme A + L-Palmitoylcarnitine; tissue liver; cofactor Bovine serum albumin; Km(Palmitoyl-CoA) 3.19e-05 M, concentration(Enzyme) 0.3 mg/ml, concentration(BSA) 5e-07 to 3.7e-05 M, Vmax 4.033e-07 mol s^-1 g^-1, concentration(L-Carnitine) 0.0002 M, concentration(Palmitoyl-CoA) 2.8e-06 to 0.000225 M
Rattus norvegicus: carnitine O-palmitoyltransferase (EC 2.3.1.21), Cpt1a (P32198). Source: Cloning and expression of the liver and muscle isoforms of ovine carnitine palmitoyltransferase 1: residues within the N-terminus of the muscle isoform influence the kinetic properties of the enzyme (PMID 12662154).
  Palmitoyl-CoA + L-Carnitine => Coenzyme A + L-Palmitoylcarnitine; tissue liver; recombinant; pH 7, 30 °C; Km(Palmitoyl-CoA) 4.6e-05 ± 5.1e-06 M, Km(L-Carnitine) 0.000153 ± 1.1e-05 M
  L-Carnitine + Palmitoyl-CoA => Coenzyme A + L-Palmitoylcarnitine; tissue liver; inhibited by Malonyl-CoA; IC50(Malonyl-CoA) 3.84e-05 ± 2.2e-06 M
Rattus norvegicus: carnitine O-palmitoyltransferase (EC 2.3.1.21), Cpt1a (P32198). Source: A single amino acid change (substitution of the conserved Glu-590 with alanine) in the C-terminal domain of rat liver carnitine palmitoyltransferase I increases its malonyl-CoA sensitivity close to that observed with the muscle isoform of the enzyme (PMID 12826662).
  Palmitoyl-CoA + L-Carnitine => Coenzyme A + L-Palmitoylcarnitine; tissue liver; inhibited by Malonyl-CoA; specific enz. activity 1.3e-07 ± 2.167e-08 mol s^-1 g^-1, concentration(Palmitoyl-CoA) 0.000111 M, concentration(L-Carnitine) 0.0002 M, concentration(Malonyl-CoA) 0 to 2.5e-05 M, IC50(Malonyl-CoA) 3.39e-06 ± 4.2e-07 M, concentration(Enzyme) 0.3 mg/ml
  L-Carnitine + Palmitoyl-CoA => L-Palmitoylcarnitine + Coenzyme A; tissue liver; inhibited by Malonyl-CoA; concentration(Palmitoyl-CoA) 0.000111 M, specific enz. activity 1.033e-07 ± 2.833e-08 mol s^-1 g^-1, IC50(Malonyl-CoA) 2.1e-07 ± 8e-08 M, concentration(Enzyme) 0.3 mg/ml, concentration(Malonyl-CoA) 0 to 1e-06 M, concentration(L-Carnitine) 0.0002 M
  Palmitoyl-CoA + L-Carnitine => Coenzyme A + L-Palmitoylcarnitine; tissue liver; inhibited by Malonyl-CoA; concentration(Malonyl-CoA) 0 to 1e-06 M, concentration(Palmitoyl-CoA) 0.000111 M, concentration(L-Carnitine) 0.0002 M, concentration(Enzyme) 0.3 mg/ml, specific enz. activity 1.217e-07 ± 1.167e-08 mol s^-1 g^-1, IC50(Malonyl-CoA) 3.9e-07 ± 8.3e-07 M
  Palmitoyl-CoA + L-Carnitine => L-Palmitoylcarnitine + Coenzyme A; tissue liver; inhibited by Malonyl-CoA; concentration(L-Carnitine) 0.0002 M, concentration(Enzyme) 0.3 mg/ml, concentration(Malonyl-CoA) 0 to 1e-06 M, IC50(Malonyl-CoA) 2.5e-07 M, concentration(Palmitoyl-CoA) 0.000111 M, specific enz. activity 6.167e-08 ± 6.667e-09 mol s^-1 g^-1
  L-Carnitine + Palmitoyl-CoA => Coenzyme A + L-Palmitoylcarnitine; tissue liver; rate law Michaelis-Menten; recombinant; pH 7, 30 °C; Km(L-Carnitine) 5.93e-05 ± 6e-06 M, concentration(unknown compound) 0.3 mg/ml, Vmax 3.333e-07 ± 8.333e-09 mol s^-1 g^-1, concentration(L-Carnitine) 1.1e-05 to 0.000472 M, concentration(Palmitoyl-CoA) 0.000111 M
  Palmitoyl-CoA + L-Carnitine => Coenzyme A + L-Palmitoylcarnitine; tissue liver; cofactor Bovine serum albumin; rate law Michaelis-Menten; recombinant; pH 7, 30 °C; concentration(L-Carnitine) 0.0002 M, Vmax 9.167e-07 ± 1.167e-08 mol s^-1 g^-1, concentration(Palmitoyl-CoA) 2.8e-06 to 0.000225 M, Km(Palmitoyl-CoA) 0.0001535 ± 5.9e-06 M, concentration(unknown compound) 0.3 mg/ml, concentration(Bovine serum albumin) 5e-07 to 3.7e-05 M
  Palmitoyl-CoA + L-Carnitine => Coenzyme A + L-Palmitoylcarnitine; tissue liver; Vmax 2.867e-07 ± 1e-08 mol s^-1 g^-1, concentration(Enzyme) 0.3 mg/ml, Km(L-Carnitine) 8.76e-05 ± 1.14e-05 M, concentration(Palmitoyl-CoA) 0.000111 M, concentration(L-Carnitine) 1.1e-05 to 0.000472 M
  Palmitoyl-CoA + L-Carnitine => Coenzyme A + L-Palmitoylcarnitine; tissue liver; cofactor Bovine serum albumin; Vmax 3.867e-07 ± 1.167e-08 mol s^-1 g^-1, concentration(L-Carnitine) 0.0002 M, concentration(BSA) 5e-07 to 3.7e-05 M, concentration(Enzyme) 0.3 mg/ml, concentration(Palmitoyl-CoA) 2.8e-06 to 0.000225 M, Km(Palmitoyl-CoA) 6.22e-05 ± 7.4e-06 M
  Palmitoyl-CoA + L-Carnitine => Coenzyme A + L-Palmitoylcarnitine; tissue liver; concentration(Palmitoyl-CoA) 0.000111 M, concentration(L-Carnitine) 1.1e-05 to 0.000472 M, Vmax 2.25e-07 ± 3.333e-09 mol s^-1 g^-1, Km(L-Carnitine) 7.48e-05 ± 3.1e-06 M, concentration(Enzyme) 0.3 mg/ml
  L-Carnitine + Palmitoyl-CoA => Coenzyme A + L-Palmitoylcarnitine; tissue liver; cofactor Bovine serum albumin; concentration(Palmitoyl-CoA) 2.8e-06 to 0.000225 M, concentration(Enzyme) 0.3 mg/ml, concentration(L-Carnitine) 0.0002 M, Km(Palmitoyl-CoA) 7.44e-05 ± 8.1e-06 M, Vmax 3.633e-07 ± 1e-08 mol s^-1 g^-1, concentration(BSA) 5e-07 to 3.7e-05 M
Rattus norvegicus: carnitine O-palmitoyltransferase (EC 2.3.1.21), Cpt1a (P32198), Cpt1b (Q63704). Source: Use of six chimeric proteins to investigate the role of intramolecular interactions in determining the kinetics of carnitine palmitoyltransferase I isoforms (PMID 10766754).
  Palmitoyl-CoA + L-Carnitine => Coenzyme A + L-Palmitoylcarnitine; tissue liver; rate law Michaelis-Menten; recombinant; pH 7, 30 °C; Km(Palmitoyl-CoA) 6.47e-05 ± 6.5e-06 M, concentration(L-Carnitine) 0.0005 M
  L-Carnitine + Palmitoyl-CoA => L-Palmitoylcarnitine + Coenzyme A; tissue muscle; rate law Michaelis-Menten; recombinant; pH 7, 30 °C; Km(Palmitoyl-CoA) 5.66e-05 ± 1.4e-06 M, concentration(L-Carnitine) 0.0005 M
  Palmitoyl-CoA + L-Carnitine => L-Palmitoylcarnitine + Coenzyme A; tissue muscle; rate law Michaelis-Menten; recombinant; pH 7, 30 °C; Km(Palmitoyl-CoA) 5.8e-05 ± 4e-06 M, concentration(L-Carnitine) 0.0005 M
  L-Carnitine + Palmitoyl-CoA => Coenzyme A + L-Palmitoylcarnitine; tissue liver; rate law Michaelis-Menten; recombinant; pH 7, 30 °C; concentration(Palmitoyl-CoA) 0.000135 M, Km(L-Carnitine) 0.00037 ± 4e-05 M
  Palmitoyl-CoA + L-Carnitine => Coenzyme A + L-Palmitoylcarnitine; tissue liver; rate law Michaelis-Menten; recombinant; pH 7, 30 °C; concentration(Palmitoyl-CoA) 0.000135 M, Km(L-Carnitine) 0.000174 ± 1.6e-05 M
  L-Carnitine + Palmitoyl-CoA => L-Palmitoylcarnitine + Coenzyme A; tissue liver; rate law Michaelis-Menten; recombinant; pH 7, 30 °C; concentration(Palmitoyl-CoA) 0.000135 M, Km(L-Carnitine) 0.000376 ± 4.9e-05 M
  L-Carnitine + Palmitoyl-CoA => Coenzyme A + L-Palmitoylcarnitine; tissue muscle; rate law Michaelis-Menten; recombinant; pH 7, 30 °C; Km(L-Carnitine) 0.000933 ± 6.5e-05 M, concentration(Palmitoyl-CoA) 0.000135 M
  Palmitoyl-CoA + L-Carnitine => L-Palmitoylcarnitine + Coenzyme A; tissue muscle; rate law Michaelis-Menten; recombinant; pH 7, 30 °C; concentration(Palmitoyl-CoA) 0.000135 M, Km(L-Carnitine) 0.001297 ± 0.000193 M
  Palmitoyl-CoA + L-Carnitine => Coenzyme A + L-Palmitoylcarnitine; tissue liver; inhibited by Malonyl-CoA; concentration(Palmitoyl-CoA) 3.5e-05 M, concentration(L-Carnitine) 0.0005 M, IC50(Malonyl-CoA) 6.44e-05 ± 5.3e-06 M
  L-Carnitine + Palmitoyl-CoA => L-Palmitoylcarnitine + Coenzyme A; tissue muscle; inhibited by Malonyl-CoA; IC50(Malonyl-CoA) 4.4e-06 ± 1e-07 M, concentration(Palmitoyl-CoA) 3.5e-05 M, concentration(L-Carnitine) 0.0005 M
Rattus norvegicus: carnitine O-palmitoyltransferase (EC 2.3.1.21), Cpt1b (Q63704). Source: Use of six chimeric proteins to investigate the role of intramolecular interactions in determining the kinetics of carnitine palmitoyltransferase I isoforms (PMID 10766754).
  Palmitoyl-CoA + L-Carnitine => L-Palmitoylcarnitine + Coenzyme A; tissue muscle; rate law Michaelis-Menten; recombinant; pH 7, 30 °C; Vmax 3.083e-08 ± 4.5e-09 mol s^-1 g^-1, concentration(L-Carnitine) 0.0005 M, Km(Palmitoyl-CoA) 5.74e-05 ± 5.5e-06 M
  L-Carnitine + Palmitoyl-CoA => L-Palmitoylcarnitine + Coenzyme A; tissue muscle; rate law Michaelis-Menten; recombinant; pH 7, 30 °C; Km(L-Carnitine) 0.000779 ± 8e-05 M, Vmax 5.917e-08 ± 4.5e-09 mol s^-1 g^-1, concentration(Palmitoyl-CoA) 0.000135 M
  Palmitoyl-CoA + L-Carnitine => Coenzyme A + L-Palmitoylcarnitine; tissue muscle; inhibited by Malonyl-CoA; IC50(Malonyl-CoA) 3.3e-06 ± 1.8e-07 M, concentration(L-Carnitine) 0.0005 M, concentration(Palmitoyl-CoA) 3.5e-05 M
Rattus norvegicus: carnitine O-palmitoyltransferase (EC 2.3.1.21), Cpt1b (Q63704). Source: Identification of positive and negative determinants of malonyl-CoA sensitivity and carnitine affinity within the amino termini of rat liver- and muscle-type carnitine palmitoyltransferase I (PMID 10969089).
  Palmitoyl-CoA + L-Carnitine => L-Palmitoylcarnitine + Coenzyme A; tissue muscle; concentration(Palmitoyl-CoA) 0.000135 M, specific enz. activity 2.222e-10 ± 8.333e-12 mol s^-1 g^-1, Km(L-Carnitine) 0.00171 ± 0.000267 M
  L-Carnitine + Palmitoyl-CoA => L-Palmitoylcarnitine + Coenzyme A; tissue muscle; concentration(Palmitoyl-CoA) 0.000135 M, Km(L-Carnitine) 0.000641 ± 5.2e-05 M, specific enz. activity 3.056e-10 ± 2.778e-11 mol s^-1 g^-1
  L-Carnitine + Palmitoyl-CoA => Coenzyme A + L-Palmitoylcarnitine; tissue muscle; inhibited by Malonyl-CoA; concentration(Palmitoyl-CoA) 3.5e-05 M, concentration(L-Carnitine) 0.0005 M, IC50(Malonyl-CoA) 4.5e-06 ± 2e-07 M, specific enz. activity 2.222e-10 ± 8.333e-12 mol s^-1 g^-1
  L-Carnitine + Palmitoyl-CoA => L-Palmitoylcarnitine + Coenzyme A; tissue muscle; inhibited by Malonyl-CoA; specific enz. activity 3.056e-10 ± 2.778e-11 mol s^-1 g^-1, IC50(Malonyl-CoA) 1.11e-05 ± 7e-07 M, concentration(L-Carnitine) 0.0005 M, concentration(Palmitoyl-CoA) 3.5e-05 M
  Palmitoyl-CoA + L-Carnitine => Coenzyme A + L-Palmitoylcarnitine; tissue muscle; specific enz. activity 2.222e-10 ± 8.333e-12 mol s^-1 g^-1, concentration(L-Carnitine) 0.0005 M, Km(Palmitoyl-CoA) 4.12e-05 ± 6.3e-06 M
  L-Carnitine + Palmitoyl-CoA => Coenzyme A + L-Palmitoylcarnitine; tissue muscle; Km(Palmitoyl-CoA) 0.0001002 ± 1.18e-05 M, concentration(L-Carnitine) 0.0005 M, specific enz. activity 3.056e-10 ± 2.778e-11 mol s^-1 g^-1
Rattus norvegicus: carnitine O-palmitoyltransferase (EC 2.3.1.21), Cpt1b (Q63704). Source: Cloning and expression of the liver and muscle isoforms of ovine carnitine palmitoyltransferase 1: residues within the N-terminus of the muscle isoform influence the kinetic properties of the enzyme (PMID 12662154).
  L-Carnitine + Palmitoyl-CoA => Coenzyme A + L-Palmitoylcarnitine; tissue muscle; recombinant; pH 7, 30 °C; Km(L-Carnitine) 0.000779 ± 8e-05 M, Km(Palmitoyl-CoA) 5.74e-05 ± 5.5e-06 M
  Palmitoyl-CoA + L-Carnitine => Coenzyme A + L-Palmitoylcarnitine; tissue muscle; inhibited by Malonyl-CoA; IC50(Malonyl-CoA) 3.3e-06 ± 2e-07 M
Rattus norvegicus: carnitine O-palmitoyltransferase (EC 2.3.1.21), Cpt1b (Q63704), Cpt1a (P32198). Source: Use of six chimeric proteins to investigate the role of intramolecular interactions in determining the kinetics of carnitine palmitoyltransferase I isoforms (PMID 10766754).
  Palmitoyl-CoA + L-Carnitine => Coenzyme A + L-Palmitoylcarnitine; tissue liver; rate law Michaelis-Menten; recombinant; pH 7, 30 °C; concentration(L-Carnitine) 0.0005 M, Km(Palmitoyl-CoA) 6.39e-05 ± 6.6e-06 M
  L-Carnitine + Palmitoyl-CoA => Coenzyme A + L-Palmitoylcarnitine; tissue liver; rate law Michaelis-Menten; recombinant; pH 7, 30 °C; Km(Palmitoyl-CoA) 3.69e-05 ± 7.2e-06 M, concentration(L-Carnitine) 0.0005 M
  L-Carnitine + Palmitoyl-CoA => L-Palmitoylcarnitine + Coenzyme A; tissue muscle; rate law Michaelis-Menten; recombinant; pH 7, 30 °C; concentration(L-Carnitine) 0.0005 M, Km(Palmitoyl-CoA) 0.0001037 ± 9e-06 M
  L-Carnitine + Palmitoyl-CoA => L-Palmitoylcarnitine + Coenzyme A; tissue muscle; rate law Michaelis-Menten; recombinant; pH 7, 30 °C; Km(L-Carnitine) 0.000612 ± 1e-05 M, concentration(Palmitoyl-CoA) 0.000135 M
  Palmitoyl-CoA + L-Carnitine => Coenzyme A + L-Palmitoylcarnitine; tissue liver; inhibited by Malonyl-CoA; concentration(L-Carnitine) 0.0005 M, IC50(Malonyl-CoA) 5.86e-05 ± 6.2e-06 M, concentration(Palmitoyl-CoA) 3.5e-05 M
  L-Carnitine + Palmitoyl-CoA => L-Palmitoylcarnitine + Coenzyme A; tissue liver; inhibited by Malonyl-CoA; IC50(Malonyl-CoA) 3.51e-05 ± 4.1e-06 M, concentration(Palmitoyl-CoA) 3.5e-05 M, concentration(L-Carnitine) 0.0005 M
  Palmitoyl-CoA + L-Carnitine => L-Palmitoylcarnitine + Coenzyme A; tissue muscle; inhibited by Malonyl-CoA; IC50(Malonyl-CoA) 4.3e-06 ± 5.8e-07 M, concentration(L-Carnitine) 0.0005 M, concentration(Palmitoyl-CoA) 3.5e-05 M
  Palmitoyl-CoA + L-Carnitine => L-Palmitoylcarnitine + Coenzyme A; tissue muscle; inhibited by Malonyl-CoA; IC50(Malonyl-CoA) 3.9e-06 ± 3.4e-07 M, concentration(L-Carnitine) 0.0005 M, concentration(Palmitoyl-CoA) 3.5e-05 M
Sus scrofa: carnitine O-palmitoyltransferase (EC 2.3.1.21), Q5US13. Source: Pig liver carnitine palmitoyltransferase. Chimera studies show that both the N- and C-terminal regions of the enzyme are important for the unusual high malonyl-CoA sensitivity (PMID 11790778).
  L-Carnitine + Palmitoyl-CoA => Coenzyme A + L-Palmitoylcarnitine; tissue liver; recombinant; pH 7, 30 °C; Km(Palmitoyl-CoA) 3.54e-05 ± 2e-06 M, concentration(Palmitoyl-CoA) 8e-05 M, specific enz. activity 8.667e-08 ± 1e-08 mol s^-1 g^-1, Km(L-Carnitine) 0.0001263 ± 4.3e-06 M, concentration(L-Carnitine) 0.2 M
  L-Carnitine + Palmitoyl-CoA => L-Palmitoylcarnitine + Coenzyme A; tissue liver; specific enz. activity 3.033e-07 ± 3.167e-08 mol s^-1 g^-1, concentration(L-Carnitine) 0.2 M, Km(Palmitoyl-CoA) 5.2e-05 ± 7e-06 M, Km(L-Carnitine) 0.0001046 ± 7.3e-06 M, concentration(Palmitoyl-CoA) 8e-05 M
  L-Carnitine + Palmitoyl-CoA => Coenzyme A + L-Palmitoylcarnitine; tissue liver; Km(Palmitoyl-CoA) 6.3e-05 ± 5.4e-06 M, concentration(Palmitoyl-CoA) 8e-05 M, specific enz. activity 2.05e-07 ± 2.167e-08 mol s^-1 g^-1, Km(L-Carnitine) 8.27e-05 ± 8.1e-06 M, concentration(L-Carnitine) 0.2 M
  L-Carnitine + Palmitoyl-CoA => L-Palmitoylcarnitine + Coenzyme A; tissue liver; Km(Palmitoyl-CoA) 6.18e-05 ± 1.42e-05 M, Km(L-Carnitine) 9.7e-05 ± 1.03e-05 M, concentration(L-Carnitine) 0.2 M, specific enz. activity 2.117e-07 ± 1.167e-08 mol s^-1 g^-1, concentration(Palmitoyl-CoA) 8e-05 M